EC 3.2.1.14: chitinase

Other names: 1,4-beta-poly-N-acetylglucosaminidase; chitodextrinase; poly-beta-glucosaminidase
Class: Hydrolases (EC 3.-.-.-) > Glycosylases (EC 3.2.-.-) > Glycosidases, i.e. enzymes hydrolyzing O- and S-glycosyl compounds (EC 3.2.1.-)
Reaction catalysed:
- Random endo-hydrolysis of N-acetyl-beta-D-glucosaminide (1->4)-beta-linkages in chitin and chitodextrins
Comments:
- The enzyme binds to chitin and randomly cleaves glycosidic linkages in chitin and chitodextrins in a non-processive mode, generating chitooligosaccharides and free ends on which exo-chitinases and exo-chitodextrinases can act.
- Activity is greatly stimulated in the presence of EC 1.14.99.53, which attacks the crystalline structure of chitin and makes the polymer more accesible to the chitinase. cf. EC 3.2.1.202.
Pathways recorded on its proteins:
- Glycan degradation; chitin degradation (5)

Swiss-Prot proteins (208 in 97 organisms):
- Actinidia chinensis var. chinensis (Chinese soft-hair kiwi): CEY00_Acc04863 (P86473)
- Aphanocladium album (Wheat rust fungus) (Acremonium album): CHI1 (P32470)
- Arabidopsis thaliana (Mouse-ear cress): At2g43580 (O24598), At2g43590 (O24658), EP3 (Q9M2U5), At2g43610 (O22842), At2g43620 (O22841), CHIB1 (P19172), CHI-B (P19171), ChiC (O81862), CHI (O24603)
- Arachis hypogaea (Peanut): Q06014, Q06015, Q06016, Q06012, Q06013
- Aspergillus fumigatus (Neosartorya fumigata): chiA1 (Q873Y0), chiB1 (Q873X9)
- Aspergillus fumigatus (strain ATCC MYA-4609 / CBS 101355 / FGSC A1100 / Af293) (Neosartorya fumigata): chiA1 (Q4WEP7), chiB1 (E9QRF2), crh1 (Q4WD22), crh2 (Q4WI46), crh3 (Q4WXE6), crh4 (Q4WMW2), crh5 (Q8J0P4)
- Aspergillus nidulans (Emericella nidulans): chiA (Q92223), chiB (Q92222)
- Aspergillus nidulans (strain FGSC A4 / ATCC 38163 / CBS 112.46 / NRRL 194 / M139) (Emericella nidulans): chiA (G5EB30), chiB (G5EAZ3)
- Aspergillus niger (strain ATCC MYA-4892 / CBS 513.88 / FGSC A1513): ctcA (A2QUQ2)
- Autographa californica nuclear polyhedrosis virus (AcMNPV): CHIA (P41684)
- Avena sativa (Oat): P86181
- Beta vulgaris (Sugar beet): SE2 (P36910), SP2 (P42820)
- Bos taurus (Bovine): CHIA (Q95M17)
- Botrytis cinerea (strain B05.10) (Noble rot fungus) (Botryotinia fuckeliana): crh1 (A0A384J6C4), crh2 (A0A384K4T0), crh3 (A0A384K116), crh4 (A0A384JN58)
- Brassica napus (Rape): Q09023, Q06209
- Brugia malayi (Filarial nematode worm): P29030
- Caenorhabditis elegans: cht-1 (Q11174)
- Candida albicans (Yeast): CHT1 (P46876)
- Candida albicans (strain SC5314 / ATCC MYA-2876) (Yeast): CHT1 (Q5AAH2), CHT2 (P40953), CHT3 (P40954), CHT4 (Q5AM60), CRH11 (Q5AFA2), CRH12 (Q5AK54), UTR2 (Q5AJC0)
- Capsicum annuum var. annuum (Red pepper): P86078, P86079
- Capsicum chinense (Scotch bonnet) (Bonnet pepper): P86081, P86082
- Carica papaya (Papaya): P85084, P81241
- Castanea sativa (Sweet chestnut): P29137
- Cicer arietinum (Chickpea) (Garbanzo): P36908
- Coccidioides immitis (strain RS) (Valley fever fungus): CTS1 (Q1E3R8), CTS2 (Q1EAR5)
- Coccidioides posadasii (strain C735) (Valley fever fungus): CTS1 (C5P230), CTS2 (P54197)
- Coccidioides posadasii (strain RMSCC 757 / Silveira) (Valley fever fungus): CTS1 (P0CB51)
- Coix lacryma-jobi (Job's tears): P15326
- Cryptomeria japonica (Japanese cedar) (Cupressus japonica): Q5NTA4
- Cucumis sativus (Cucumber): P17541
- Dioscorea japonica (Japanese yam): P80052
- Drechslerella dactyloides (Nematode-trapping fungus) (Arthrobotrys dactyloides): Dda_7450 (A0AAD6NIB7), Dda_0366 (A0AAD6J456)
- Drosophila melanogaster (Fruit fly): Cht10 (Q9W5U2), Cht2 (Q9W092)
- Enterococcus faecalis (strain ATCC 700802 / V583): EF_0361 (Q838S2)
- Escherichia coli (strain K12): chiA (P13656)
- Flavobacterium johnsoniae (strain ATCC 17061 / DSM 2064 / JCM 8514 / BCRC 14874 / CCUG 350202 / NBRC 14942 / NCIMB 11054 / UW101) (Cytophaga johnsonae): chiA (A5FB63)
- Ginkgo biloba (Ginkgo) (Maidenhair tree): P85343
- Glutamicibacter uratoxydans (Arthrobacter uratoxydans): C0HLT5
- Gossypium hirsutum (Upland cotton) (Gossypium mexicanum): Q39799, Q39785
- Hevea brasiliensis (Para rubber tree) (Siphonia brasiliensis): P23472
- Homo sapiens (Human): CHIA (Q9BZP6), CHIT1 (Q13231)
- Hordeum vulgare (Barley): P11955, P23951
- Kluyveromyces lactis (strain ATCC 8585 / CBS 2359 / DSM 70799 / NBRC 1267 / NRRL Y-1140 / WM37) (Yeast) (Candida sphaerica): P09805
- Lotus japonicus (Lotus corniculatus var. japonicus): CHIT5 (A0A1B1J8Z2)
- Manduca sexta (Tobacco hawkmoth) (Tobacco hornworm): P36362
- Margaritifera margaritifera (Freshwater pearl mussel): H2A0L4, H2A0L5
- Medicago truncatula (Barrel medic) (Medicago tribuloides): CHIT5A (A0A072VEP0), CHIT5B (A0A072UR65)
- Metarhizium anisopliae (Entomophthora anisopliae): chi11 (O74199), chit1 (O14456), chi2 (Q4U4T0), chi3 (Q6QDR4), chi4 (C9WJD0)
- Metarhizium robertsii (strain ARSEF 23 / ATCC MYA-3075) (Metarhizium anisopliae (strain ARSEF 23)): chit1 (E9ERT9), chi2 (E9F9R9), chi3 (E9ENC6), chi4 (E9F7R6)
- Morus alba (White mulberry): P86799, P86800
- Mus musculus (Mouse): Chia (Q91XA9), Chit1 (Q9D7Q1)
- Niallia circulans (Bacillus circulans): chiA1 (P20533), chiD (P27050)
- Nicotiana tabacum (Common tobacco): CHN48 (P08252), CHN50 (P24091), CHN14 (P29059), P29060, P29061, P17513, P17514
- Orgyia pseudotsugata multicapsid polyhedrosis virus (OpMNPV): ORF124 (O10363)
- Oryza sativa subsp. indica (Rice): Cht7 (Q9SAY3)
- Oryza sativa subsp. japonica (Rice): Cht10 (Q5NB11), Cht11 (Q10S66), Cht12 (P25765), Cht1 (Q42993), Cht2 (Q7DNA1), Cht3 (P24626), Cht4 (O04138), Cht5 (Q7Y1Z0), Cht6 (Q6K8R2), Cht7 (Q7Y1Z1), Cht8 (Q7XCK6), Cht9 (Q688M5), CLP (Q8S1V1)
- Paenibacillus xylanexedens: Chi52 (A0A8G1A3Q5)
- Parthenocissus quinquefolia (Virginia creeper) (Hedera quinquefolia): P23473
- Penicillium expansum (Blue mold rot fungus): LysM11 (A0A0A2J9B0), LysM12 (A0A0A2JP37), LysM18 (A0A0A2JVV3)
- Persea americana (Avocado): chi1 (P93680)
- Petunia hybrida (Petunia): P29021
- Phaseolus angularis (Azuki bean) (Vigna angularis): P29024
- Phaseolus vulgaris (Kidney bean) (French bean): P84708, CHI4 (P27054), P36361, P06215
- Pinctada maxima (Silver-lipped pearl oyster) (White-lipped pearl oyster): P86955
- Pisum sativum (Garden pea) (Lathyrus oleraceus): P21225, CHI2 (P21226), P21227, P36907
- Plasmodium falciparum (isolate 3D7): CHT1 (Q8I4R4)
- Populus trichocarpa (Western balsam poplar) (Populus balsamifera subsp. trichocarpa): WIN6 (P16579), WIN8 (P16061), P29031, P29032
- Pseudoalteromonas piscicida: chiA (P32823)
- Punica granatum (Pomegranate): PSC (G1UH28)
- Rattus norvegicus (Rat): Chia (Q6RY07)
- Rhizopus niveus: CHI1 (P29025)
- Rhizopus oligosporus (Rhizopus microsporus var. oligosporus): CHI1 (P29026), CHI2 (P29027)
- Saccharomyces cerevisiae (strain ATCC 204508 / S288c) (Baker's yeast): CTS2 (Q06350), CTS1 (P29029), CRH1 (P53301), UTR2 (P32623)
- Saccharopolyspora erythraea (strain ATCC 11635 / DSM 40517 / JCM 4748 / NBRC 13426 / NCIMB 8594 / NRRL 2338): chiA2 (P14529)
- Secale cereale (Rye): rsca (Q9FRV1), rscc (Q9FRV0)
- Serratia marcescens: chiA (P07254), chiB (P11797)
- Solanum chilense (Tomato) (Lycopersicon chilense): Q40114
- Solanum lycopersicum (Tomato) (Lycopersicon esculentum): CHI3 (Q05539), CHI17 (Q05540), CHI9 (Q05538), CHI14 (Q05537)
- Solanum tuberosum (Potato): CHTB1 (P52403), CHTB2 (P52404), CHTB3 (P52405), CHTB4 (P52406), P05315
- Streptomyces lividans: chiC (P36909)
- Streptomyces olivaceoviridis (Streptomyces corchorusii): P29115, P29116, chi01 (Q05638)
- Streptomyces plicatus: chtA (P11220)
- Streptomyces violaceus (Streptomyces venezuelae): P84754
- Streptomyces violaceusniger: P86977
- Taxus baccata (English yew): P85337, P85338, P85355
- Theobroma cacao (Cacao) (Cocoa): CHIA1 (Q41596)
- Toxoplasma gondii (strain ATCC 50611 / Me49): CLP1 (A0A125YKR8)
- Trichoderma harzianum (Hypocrea lixii): chit33 (Q12713), chit37 (Q8NJQ5), chit42 (P48827), chit46 (A6N6J0)
- Trichophyton mentagrophytes (strain ATCC MYA-4681 / CBS 112371) (Arthroderma benhamiae): ARB_07371 (D4AT07), ARB_00204 (D4AVJ0), ARB_03514 (D4B4X4), ARB_05253 (D4ALQ5), ARB_03382 (D4B4J2)
- Triplochiton scleroxylon (African obeche tree) (Samba scleroxylon): C0HJM6
- Tulipa saxatilis subsp. bakeri (Tulip) (Tulipa bakeri): Q9SLP4, Q7M443
- Urtica dioica (Great nettle) (Stinging nettle): UDA1 (P11218)
- Verticillium dahliae (strain VdLs.17 / ATCC MYA-4575 / FGSC 10137) (Verticillium wilt): ECH (G2XF09)
- Vitis vinifera (Grape): CHIT1B (P51613), CHIT3 (P51614)
- Yersinia entomophaga: chi1 (B6A876), chi2 (B6A879)
- Zea mays (Maize): CHIA (P29022), CHIB (P29023)
- Ziziphus mauritiana (Indian jujube): Q2VST0
